VPS9D1-AS1 (Homo sapiens): relations recorded in Comparative Toxicogenomics Database

VPS9D1-AS1 is affected by (+)-catechin [PMID 24763279]; 17beta-estradiol [PMID 31614463]; dicrotophos [PMID 28302478].